DMC1 (SGD:S000000981)
GO-CAM causal activity model. Organism: Saccharomyces cerevisiae S288C.

Annotated activities:
- DMC1 has ATP-dependent activity, acting on DNA [PMID 41206037]
- DMC1 has ATPase inhibitor activity; input SRS2 [PMID 30301803]
- DMC1 has DNA strand exchange activity [PMID 23769192, PMID 41206037]
- DMC1 has double-stranded DNA binding [PMID 11551925]
- DMC1 acts in reciprocal meiotic recombination [PMID 1581960, PMID 16581767]
- DMC1 acts in meiotic joint molecule formation [PMID 22955832, PMID 9323140]
- DMC1 acts in synaptonemal complex assembly [PMID 24367271]
- DMC1 acts in meiotic cell cycle [PMID 1581960]
- DMC1 has single-stranded DNA binding [PMID 11551925]
Other statements:
- DMC1 (located in condensed nuclear chromosome) [PMID 1581960]
- DMC1 (located in nucleus) [PMID 24390141]
- DMC1 (located in nucleus) [PMID 7528104]